BAPP processing by η-secretase
Are N- and C-terminally truncated Aβ species key pathological triggers in Alzheimer's disease?. Julie Dunys, et al. J Biol Chem. 2018 Oct 5;293(40):15419-15428. PMC6177599, F2

βAPP processing by η-secretase. Full-length βAPP can be processed by an alternative pathway involving a first cleavage by η-secretase (MT5–MMP) releasing a soluble fragment sAPPη and a membrane-anchored fragment ηCTF. ηCTF is then cleaved either by α-secretase or by β-secretase, producing soluble fragments named Aηα and Aηβ, respectively. Aηα can undergo subsequent cleavage by β-secretase. Membrane-anchored CTFs (αCTF and βCTF) are processed by γ-secretase activity to give rise to AICD, full-length Aβ peptides, and Aβ(17-X) peptide.
